iECNA114_1301: itaconate biosynthesis I
Organism: Escherichia coli NA114
1 reaction.
The model file names no subsystems; reactions are grouped by the subsystem or pathway that their identifiers have in BiGG, VMH, KEGG or MetaCyc, so a group may be only a fragment of its pathway.

Boundary reactions, extracellular space, leaves the system: Cis-Aconitate.